Ortholog: fatty-acid O-methyltransferase
KEGG ortholog K22545
Symbol: mtf2
EC: 2.1.1.15

[Functional classification]
  KEGG Orthology (KO) > Not Included in Pathway or Brite > Unclassified: metabolism > Enzymes with EC numbers
  Enzymes > 2. Transferases > 2.1  Transferring one-carbon groups > 2.1.1  Methyltransferases > 2.1.1.15  fatty-acid O-methyltransferase

[Cross-references]
  GO: 0030733

[References]
  Jeevarajah D et al. Modification of glycopeptidolipids by an O-methyltransferase of Mycobacterium smegmatis. Microbiology 148:3079-87 (2002) doi:10.1099/00221287-148-10-3079
